Regulon: NorR regulon
Species: Aeromonas hydrophila subsp. hydrophila ATCC 7966
Database: RegPrecise 3
Biological process: Nitrosative stress response
Effector: Nitric oxide
Regulator family: Fis
Regulator locus tag: AHA_0118
Regulog: NorR - Psychromonadaceae/Aeromonadales
Regulator type: Transcription factor
Regulation mode: activator (repressor)
Size: 4 genes in 2 operons
Method: comparative genomics reconstruction; positions are relative to the first gene's start codon

Regulated operons:
- norV-norW-tehB. Sites: GATTGTCCAAATGACAGTG at -167 (score 5.2); GTTTGTGTTTTTGACTATA at -147 (score 4.6); GGTTGTCTAAATGACAATG at -122 (score 5.6). Genes: norV (AHA_0119): Anaerobic nitric oxide reductase flavorubredoxin; norW (AHA_0120): Nitric oxide reductase FlRd-NAD(+) reductase (EC 1.18.1.-); tehB (AHA_0121): tellurite resistance protein.
- norR. Sites: CATTGTCATTTAGACAACC at -67 (score 5.6); TATAGTCAAAAACACAAAC at -42 (score 4.6); CACTGTCATTTGGACAATC at -22 (score 5.3). Genes: norR (AHA_0118): anaerobic nitric oxide reductase transcription regulator, Fis family.
